Participants:
- S-[(2R)-succino]-(hydroxyimino)methanethiol [S-[(2R)-succino]-(hydroxyimino)methanethiol(2−)]: CHEBI:232023; formula C5H5NO5S, charge -2; SMILES O=C([O-])C[C@@H](SC=NO)C(=O)[O-]
- thiohydroxamate [N-hydroxymethanethioamide]: CHEBI:231920; formula CH3NOS, charge 0; SMILES ONC=S
- fumarate [fumarate(2−)]: CHEBI:29806; formula C4H2O4, charge -2; SMILES O=C([O-])/C=C/C(=O)[O-]
Reaction SMILES (left to right): O=C([O-])C[C@@H](SC=NO)C(=O)[O-]>>ONC=S.O=C([O-])/C=C/C(=O)[O-]
Status: approved, chemically balanced.

Enzymes curated in Swiss-Prot (1 proteins, 1 organisms):
- Pseudomonas aeruginosa (strain ATCC 15692 / DSM 22644 / CIP 104116 / JCM 14847 / LMG 12228 / 1C / PRS 101 / PAO1): flcC, S-[(2R)-succino]-(hydroxyimino)methanethiol lyase (Q9HY92; physiological direction left-to-right; experimental; PMID:34793213)

Literature: PMID:34793213

These participants make up RHEA:82391: S-[(2R)-succino]-(hydroxyimino)methanethiol = thiohydroxamate + fumarate
